MNXR149057: hexanoyl-[acp]:NADP+ trans-2-oxidoreductase

Reaction: NADP(+) (MNXM5) + Hexanoyl-[acp] (MNXM728619) = trans-Hex-2-enoyl-[acp] (MNXM728714) + NADPH (MNXM738702)
Not balanced or not checked.
EC numbers: 1.3.1.-; 1.3.1.10 (enoyl-[acyl-carrier-protein] reductase (NADPH, Si-specific)); 1.3.1.104 (enoyl-[acyl-carrier-protein] reductase); 1.3.1.39 (enoyl-[acyl-carrier-protein] reductase (NADPH, Re-specific))

The same reaction in each source database:
- KEGG R04956 (hexanoyl-[acp]:NADP+ trans-2-oxidoreductase): Hexanoyl-[acp] + NADP+ <=> trans-Hex-2-enoyl-[acp] + NADPH + H+
